ATG8 (SGD:S000000174)
GO-CAM causal activity model. Organism: Saccharomyces cerevisiae S288C.

Annotated activities:
- ATG8 acts in protein-containing complex localization [mutant phenotype: PMID 22885598]
- ATG8 acts in cytoplasm to vacuole targeting by the Cvt pathway [mutant phenotype: PMID 9649430]
- ATG8 acts in nucleophagy [mutant phenotype: PMID 22768199]
- ATG8 acts in piecemeal microautophagy of the nucleus [mutant phenotype: PMID 18701704]
- ATG8 acts in reticulophagy [mutant phenotype: PMID 26181331]
- ATG8 acts in endoplasmic reticulum to Golgi vesicle-mediated transport [physical interaction: PMID 10837468]
- ATG8 acts in regulation of macroautophagy [mutant phenotype: PMID 19398890]
- ATG8 acts in autophagy of mitochondrion [mutant phenotype: PMID 19793921]
- ATG8 acts in protein localization to phagophore assembly site (input ATG3) [mutant phenotype: PMID 25680528]
- ATG8 acts in membrane fusion [direct assay: PMID 17632063]
- ATG8 acts in regulation of membrane invagination [mutant phenotype: PMID 31616012]
- ATG8 acts in protein targeting to vacuole involved in autophagy [mutant phenotype: PMID 22885598]
- ATG8 has phosphatidylethanolamine binding [mutant phenotype: PMID 19398890]
- ATG8 has protein tag activity [mutant phenotype: PMID 22652539]
Other statements:
- ATG8 (located in autophagosome) [direct assay: PMID 16079147]
- ATG8 (located in cytosol) [high throughput direct assay: PMID 26928762]
- ATG8 (located in fungal-type vacuole membrane) [physical interaction: PMID 10837468]
- ATG8 (located in phagophore assembly site) [direct assay: PMID 19398890]
- ATG8 (located in phagophore assembly site) [direct assay: PMID 23129774]
- ATG8 (located in vacuole-isolation membrane contact site) [direct assay: PMID 23549786]